Organism: Arabidopsis thaliana
Source: ATRM (Arabidopsis Transcriptional Regulatory Map)

Activated targets (1):
- LFY (AT5G61850), floral meristem identity control protein LEAFY (LFY): PMID 19482969, 19482972

Regulon: PUCHI regulon
Regulator gene: AT5G18560, Integrase-type DNA-binding superfamily protein
